LIG4
Organism: Homo sapiens
Identifier: P49917
Protein name: DNA ligase 4

Regulation collected from pathway and interaction resources:
- PRKDC (DNA-dependent protein kinase catalytic subunit) inhibits LIG4 [HINT, HPRD, NetworKIN, PhosphoPoint, PhosphoSite, RLIMS-P, SIGNOR, Sparser, Wang, iPTMnet, phosphoELM; PMID 15194694, 22529269, 17570479, 15941674]
- ATM (Serine-protein kinase ATM) acts on LIG4 [InnateDB, NetworKIN, PhosphoPoint, PhosphoSite, iPTMnet, phosphoELM; PMID 10608806, 17570479]
- IRF1 (Interferon regulatory factor 1) activates LIG4 [SPIKE; PMID 19129219]
- PRKDC+XRCC6 complex activates LIG4 [SPIKE; PMID 15194694]
- XRCC5+XRCC6 complex activates LIG4 [SPIKE; PMID 17124166]
- Signalling regulators without a cited paper, each acts on LIG4: ATR [iPTMnet]
- GABPA (GA-binding protein alpha chain) induces transcription of LIG4 [ExTRI, HOCOMOCO, JASPAR, NTNU.Curated, ReMap, DoRothEA confidence C; PMID 20139079]
- Phosphorylation at Ser199 by ATM [KEA, phosphoELM; PMID 10608806, 17570479]
- Phosphorylation at Thr650 by PRKDC [HPRD, KEA, PhosphoSite, RLIMS-P, SIGNOR, Sparser, phosphoELM; PMID 15194694, 15941674]
- Phosphorylation at Ser668 by PRKDC [SIGNOR, Sparser; PMID 15194694, 15941674]
- Phosphorylation at Ser672 by PRKDC [RLIMS-P, SIGNOR, Sparser; PMID 15194694, 15941674]
- Binding partners, no direction known: APLF [HINT, HPRD, IntAct, SPIKE; PMID 17396150, 23178593, 33961781]; DCLRE1C [HINT, IntAct, Lit-BM-17, Wang; PMID 22529269, 23219551, 23523427]; NHEJ1 [HINT, HPRD, IntAct; PMID 16439205, 31548606]; NONO [SPIKE; PMID 20421735]; SMC2 [HPRD, Lit-BM-17; PMID 12589063]; XRCC4 [BioGRID, DIP, HINT, HPRD, HuRI, IntAct, Lit-BM-17, SPIKE, Wang; PMID 11702069, 11809878, 30496552, 21070942, 22658747, 10945980, 15194694, 17567543, 19332554, 22529269, 23219551, 25910212, 31548606, 33854234, 33961781, 34352203, 37256947, 37256950, 37311458, 9242410, 9259561, 10854421, 25416956, 32296183, 10757784, 15520013, 26186194, 17145710]; XRCC5 [HINT, Wang; PMID 31548606, 33854234, 34352203, 37256947, 37256950, 37311458]; XRCC6 [HINT, Wang; PMID 26496610, 33854234, 34352203, 37256947, 37256950, 37311458]

Intercellular roles and location: intracellular